# Ferredoxin-like protein YdiT (ydiT, b1700, UniProt P77714)

Organism: Escherichia coli K-12 MG1655
General function: oxidation-reduction process
Specific function: Could be a 3Fe-4S cluster-containing protein. Probably participates in a redox process with YdiQ, YdiR and YdiS.

## Gene Ontology
Function: iron ion binding; iron-sulfur cluster binding; oxidation-reduction process